MNXR131930: reaction in the MetaNetX namespace

Reaction: ochratoxin A [side 1] = ochratoxin A [side 2]
Mass and charge balanced. Transport between compartments.
Compounds:
- ochratoxin A (MNXM65252; chebi:166829), C20H17ClNO6, charge -1, SMILES C[C@@H]1CC2=C(Cl)C=C(C(=O)N[C@@H](CC3=CC=CC=C3)C(=O)[O-])C(O)=C2C(=O)O1

The same reaction in each source database:
- SABIO-RK 13304: Ochratoxin A [inside] <=> Ochratoxin A [outside]
